MNXR103815: RE3164

Reaction: (11Z,14Z)-eicosadienoyl-CoA + NADP(+) = (2E,11Z,14Z)-eicosatrienoyl-CoA + H(+) + NADPH
Mass and charge balanced.
Compounds:
- (11Z,14Z)-eicosadienoyl-CoA (MNXM1371294; chebi:76410), C41H66N7O17P3S, charge -4, SMILES CCCCC/C=C\C/C=C\CCCCCCCCCC(=O)SCCNC(=O)CCNC(=O)[C@H](O)C(C)(C)COP(=O)([O-])OP(=O)([O-])OC[C@H]1O[C@@H](N2C=NC3=C2N=CN=C3N)[C@H](O)[C@@H]1OP(=O)([O-])[O-]
- NADP(+) (MNXM5; chebi:58349), C21H25N7O17P3, charge -3, SMILES NC(=O)C1=CC=C[N+]([C@@H]2O[C@H](COP(=O)([O-])OP(=O)([O-])OC[C@H]3O[C@@H](N4C=NC5=C4N=CN=C5N)[C@H](OP(=O)([O-])[O-])[C@@H]3O)[C@@H](O)[C@H]2O)=C1
- (2E,11Z,14Z)-eicosatrienoyl-CoA (MNXM145821; chebi:76409), C41H64N7O17P3S, charge -4, SMILES CCCCC/C=C\C/C=C\CCCCCCC/C=C/C(=O)SCCNC(=O)CCNC(=O)[C@H](O)C(C)(C)COP(=O)([O-])OP(=O)([O-])OC[C@H]1O[C@@H](N2C=NC3=C2N=CN=C3N)[C@H](O)[C@@H]1OP(=O)([O-])[O-]
- H(+) (MNXM1; mnx:PROTON), H, charge 1, SMILES [H+]
- NADPH (MNXM738702; chebi:57783), C21H26N7O17P3, charge -4, SMILES NC(=O)C1=CN([C@@H]2O[C@H](COP(=O)([O-])OP(=O)([O-])OC[C@H]3O[C@@H](N4C=NC5=C4N=CN=C5N)[C@H](OP(=O)([O-])[O-])[C@@H]3O)[C@@H](O)[C@H]2O)C=CC1
EC numbers: 1.3.1.93 (very-long-chain enoyl-CoA reductase)

The same reaction in each source database:
- BiGG RE3164C (RE3164): Nicotinamide adenine dinucleotide phosphate + Cis,cis-11,14-eicosadienoyl-CoA = H+ + Nicotinamide adenine dinucleotide phosphate - reduced + Trans,cis,cis-2,11,14-eicosatrienoyl-CoA
- MetaCyc RXN-16097: (11Z,14Z)-icosadienoyl-CoA + NADP+ <= (2E,11Z,14Z)-icosa-2,11,14-trienoyl-CoA + NADPH + H+
- Rhea 39307: (2E,11Z,14Z)-eicosatrienoyl-CoA + NADPH + H(+) = (11Z,14Z)-eicosadienoyl-CoA + NADP(+)
- ModelSEED rxn41583: NADP + (11Z,14Z)-Icosadienoyl-CoA = NADPH + H+ + (2E,11Z,14Z)-icosa-2,11,14-trienoyl-CoA
- VMH RE3164C: h + Nicotinamide adenine dinucleotide phosphate - reduced + trans,cis,cis-2,11,14-eicosatrienoyl-CoA => Nicotinamide adenine dinucleotide phosphate + cis,cis-11,14-eicosadienoyl-CoA
- VMH RE3164R: h + Nicotinamide adenine dinucleotide phosphate - reduced + trans,cis,cis-2,11,14-eicosatrienoyl-CoA => Nicotinamide adenine dinucleotide phosphate + cis,cis-11,14-eicosadienoyl-CoA
